N-terminal-L-cysteine-sulfonate (cpd36342) in ModelSEED biochemistry

formula C3H6NO4RS, charge 0; SMILES *C(=O)[C@@H]([NH3+])CS(=O)(=O)[O-]

Synonyms: an N-terminal 3-sulfo-L-alanyl-[protein]

MetaCyc N-terminal-L-cysteine-sulfonate

Formed in:
- H2O2 + N-terminal-L-cysteine-sulfinate <=> H2O + N-terminal-L-cysteine-sulfonate (rxn42397)
Consumed in:
- Charged-ARG-tRNAs + N-terminal-L-cysteine-sulfonate <=> ARG-tRNAs + L-arginyl-3-sulfo-L-alaninyl-Peptides (rxn44922)